Protein lipoylation via endogenous pathway in Burkholderia mallei (strain ATCC 23344)

Class: Protein modification

Sub-pathway: protein N(6)-(lipoyl)lysine from octanoyl-[acyl-carrier-protein]
Step 1 of 2: Octanoyltransferase, gene lipB (BMA0053), UniProt Q62N15, EC 2.3.1.181
  octanoyl-[ACP] + L-lysyl-[protein] = N(6)-octanoyl-L-lysyl-[protein] + holo-[ACP] + H(+) [RHEA:17665]
  Location: Cytoplasm
  Evidence for the pathway: by sequence model
Step 2 of 2: Lipoyl synthase, gene lipA (BMA0052), UniProt Q62N16, EC 2.8.1.8
  [[Fe-S] cluster scaffold protein carrying a second [4Fe-4S](2+) cluster] + N(6)-octanoyl-L-lysyl-[protein] + 2 oxidized [2Fe-2S]-[ferredoxin] + 2 S-adenosyl-L-methionine + 4 H(+) = [[Fe-S] cluster scaffold protein] + N(6)-[(R)-dihydrolipoyl]-L-lysyl-[protein] + 4 Fe(3+) + 2 hydrogen sulfide + 2 5'-deoxyadenosine + 2 L-methionine + 2 reduced [2Fe-2S]-[ferredoxin] [RHEA:16585]
  Cofactors: [4Fe-4S] cluster
  Location: Cytoplasm
  Function: Catalyzes the radical-mediated insertion of two sulfur atoms into the C-6 and C-8 positions of the octanoyl moiety bound to the lipoyl domains of lipoate-dependent enzymes, thereby converting the octanoylated domains into lipoylated derivatives.
  Evidence for the pathway: by sequence model
